Reaction: 3 H(+) (MNXM1) + ADP (MNXM40333) + phosphorothioic O,O,O-acid (MNXM75189) = adenosine 5'-[gamma-thio]triphosphate (MNXM735488) + H2O (WATER)
Mass and charge balanced.
Compounds:
- H(+) (MNXM1; mnx:PROTON), H, charge 1, SMILES [H+]
- ADP (MNXM40333; chebi:456216), C10H12N5O10P2, charge -3, SMILES NC1=NC=NC2=C1N=CN2[C@@H]1O[C@H](COP(=O)([O-])OP(=O)([O-])[O-])[C@@H](O)[C@H]1O
- phosphorothioic O,O,O-acid (MNXM75189; chebi:46611), H3O3PS, charge 0, SMILES [H]OP(=S)(O[H])O[H]
- adenosine 5'-[gamma-thio]triphosphate (MNXM735488; chebi:27575), C10H16N5O12P3S, charge 0, SMILES NC1=NC=NC2=C1N=CN2[C@@H]1O[C@H](COP(=O)(O)OP(=O)(O)OP(O)(O)=S)[C@@H](O)[C@H]1O
- H2O (WATER; mnx:WATER), H2O, charge 0, SMILES [H]O[H]

The same reaction in each source database:
- SABIO-RK: H2O + Adenosine 5-O-(3-thiotriphosphate) = ADP + Thiophosphate

Names: non-chaperonin molecular chaperone ATPase
EC numbers: 3.6.4.10 (non-chaperonin molecular chaperone ATPase)
Source identifiers: SABIO-RK 12395
MetaNetX MNXR131286
